Pathway figure: mTOR pathway
Paper: Rapamycin and mTOR: a serendipitous discovery and implications for breast cancer. Belinda Seto. Clin Transl Med. 2012;1:29-29. PMC3561035, Figure 1
Possible Homo sapiens genes, matched automatically to the figure's text: PIK3CG, PIK3R3, AKT3, PIK3CA, AKT2, PIK3CD, PIK3R4, PIK3R5, EIF4EBP1, PIK3CB, PIK3R6, AKT1, MTOR
